Organism: Homo sapiens

Complexes listed under this subunit:
1. [this subunit] x4 [PDB; PDB:8jkq, PDB:8jkl, PDB:8jkn, PDB:8jko, PDB:8jks]

Subunit: F2Z3D5